Protein: Ppp2ca (protein phosphatase 2 catalytic subunit alpha)
Organism: Rattus norvegicus
Source: PhosphoSitePlus regulatory sites
Protein type: EC 3.1.3.16; Motility/polarity/chemotaxis; PHOSPHATASE; Protein phosphatase, Ser/Thr (non-receptor)
UniProt: P63331

Modified sites with a known effect (2):
- Y307 phosphorylation: VTRRTPDyFL_____ | function: activity, induced; molecular association, regulation; enzymatic activity, inhibited; phosphorylation | process: autophagy, inhibited; translation, induced | protein binding: PPP2CB (disrupted) | note: may contribute to SNCA accumulation; regulates eNOS phosphorylation | PMID 17537547; 20542922; 22892311; 23796501; 25391447; 26378614; 33162896
- L309 methylation: RRTPDYFl_______ | function: molecular association, regulation | protein binding: PPP2CB (disrupted) | note: Demethylated, phosphorylated PPP2CA decreased binding to PPP2CB. | PMID 17537547
